One subsystem of iE2348C_1286, a genome-scale metabolic model of Escherichia coli O127:H6 str. E2348/69: 6 reactions and 3 genes.

- ATP [cytosol] + L Cystine [periplasm] + H2O [cytosol] → ADP [cytosol] + L Cystine [cytosol] + H+ [cytosol] + Phosphate [cytosol]. L cystine uptake via ABC system periplasm (EC 3.6.3.21), no gene assigned. MetaNetX MNXR97003.
- 2 H+ [periplasm] + Oxaloacetate [periplasm] → 2 H+ [cytosol] + Oxaloacetate [cytosol]. Oxaloacetate transport via proton symport 2 H  periplasm, encoded by E2348C_RS20235. MetaNetX MNXR102101.
- 4-Hydroxyphenylacetate [periplasm] + H+ [periplasm] → 4-Hydroxyphenylacetate [cytosol] + H+ [cytosol]. 4 hydroxyphenylacetate transport in via proton symport periplasm, encoded by E2348C_RS12815. MetaNetX MNXR95020.
- L-tartrate [periplasm] ⇌ L-tartrate [cytosol]. Tartrate facilitated transport periplasm, no gene assigned. MetaNetX MNXR104724.
- Aminoimidazole-riboside [periplasm] ⇌ Aminoimidazole-riboside [cytosol]. Aminoimidazole riboside facilitated transport periplasm, no gene assigned. MetaNetX MNXR95648.
- (S)-Propane-1,2-diol [periplasm] ⇌ (S)-Propane-1,2-diol [cytosol]. (S)-Propane-1,2-diol facilitated transport (periplasm), encoded by E2348C_RS11430. MetaNetX MNXR94684.

Subsystem: Transport Inner Membrane